# Chloroethane
KEGG compound C18248
Also called: Ethyl chloride

[Properties]
* Formula: C2H5Cl
* Exact mass: 64.0080
* Mol weight: 64.51

[Reactions]
* 1,1-Dichloroethane <=> Chloroethane + Hydrochloric acid (R09155, EC 1.97.1.-)
* Chloroethane + Oxygen + Reduced acceptor <=> Acetaldehyde + Hydrochloric acid + Acceptor + H2O (R09156, EC 1.14.99.39, 1.13.12.-)

[Pathways]
* Chloroalkane and chloroalkene degradation (map00625)
* Microbial metabolism in diverse environments (map01120)

[Comment]
* Same as: D04088

[Cross-references]
* CAS: 75-00-3
* PubChem: 103061430
* ChEBI: 47554
